# Pseudouridine-5'-phosphate glycosidase (psuG, b2165, UniProt P33025)

Organism: Escherichia coli K-12 MG1655
EC: 4.2.1.70
Specific function: Catalyzes the hydrolysis of pseudouridine 5'-phosphate (PsiMP) to ribose 5-phosphate and uracil. In vitro, can also catalyze the reverse reaction. Catalyzes the hydrolysis of pseudouridine 5'-phosphate (PsiMP) to ribose 5-phosphate and uracil. In vitro, can also catalyze the reverse reaction.

## Reactions
Pseudouridine 5'-phosphate + Water => Uracil + D-ribofuranose 5-phosphate

## Metabolites
D-ribofuranose 5-phosphate; D-Ribose-5-phosphate; Pseudouridine 5'-phosphate; Uracil; Water

## References
PMID 9278503, PMID 16738553, PMID 18591240